Amine and polyamine biosynthesis

Organism: Oryza sativa
Source: Plant Reactome R-OSA-5096066; GO: amine biosynthetic process (GO:0009309)

Part of: Metabolism and regulation
Child pathways:
- Putrescine biosynthesis I
- Putrescine biosynthesis II
- Putrescine biosynthesis III
- Spermine biosynthesis
- Spermidine biosynthesis
- Allantoin degradation

Evidence (PubMed): 20227886

Members (sub-pathways included) (17): AAH, ADC1, ADC2, ALN, CPA, LOC_OS02G15550, LOC_OS04G04980, LOC_OS04G39210, Os01g0160100, Os01g0682500, Os02g0611200, OsJ_27424, OsSPDS2, SAMDC, SPDSYN1, UAH, UGLYAH